DCTN6: innate immunity interactions
Curated in InnateDB. Organism: Homo sapiens.

- APP physically associates with DCTN6 (physical association). protein array, PMID 21832049